MNXR119395: reaction in the MetaNetX namespace

Reaction: phyllostine + H2O = gentisyl alcohol + O2
Mass and charge balanced.
Compounds:
- phyllostine (MNXM147602; chebi:145110), C7H6O4, charge 0, SMILES O=C1C=C(CO)C(=O)[C@@H]2O[C@H]12
- H2O (WATER; mnx:WATER), H2O, charge 0, SMILES [H]O[H]
- gentisyl alcohol (MNXM54897; chebi:5325), C7H8O3, charge 0, SMILES OCC1=C(O)C=CC(O)=C1
- O2 (MNXM735438; chebi:15379), O2, charge 0, SMILES O=O

The same reaction in each source database:
- MetaCyc RXN-15481: gentisyl alcohol + dioxygen => phyllostine + H2O
- ModelSEED rxn48052: O2 + Gentisyl alcohol = H2O + 5,6-epoxygentisylquinone
